Automatic matches of the figure's words to Homo sapiens gene names (unchecked): IL13, IL4, PIK3CA, PIK3CB, PIK3CD, PIK3CG, PIK3R3, PIK3R4, PIK3R5, PIK3R6, PIK3R1, PIK3R2, RAP1A, RABGEF1, TERF2IP, RAP1B, RUNX2, SPP1, FLT4, PKD2L1, NHS, VEGFA, VEGFB, VEGFC, VEGFD, PGF

Caption: In this study, a bioactive and biomimetic periosteum (i.e., PEC-Apt-NP-Exo) was constructed by combining the electrospun membrane with engineered Exos: (1) the biomimetic electrospun membrane comprised PCL core-ECM shell fibers created via coaxial electrospinning; (2) the bioactive engineered Exos derived from M2 macrophage were modified with BMSC-specific aptamers; and (3) the engineered Exos were covalently bonded to the electrospun membrane. In vitro and in vivo results revealed that PEC-Apt-NP-Exo promoted immune regulation, osteogenesis, and angiogenesis through the Rap1/PI3K/AKT signaling pathway, demonstrating significant efficacy in repairing large bone defects
Paper: An engineered M2 macrophage-derived exosomes-loaded electrospun biomimetic periosteum promotes cell recruitment, immunoregulation, and angiogenesis in bone regeneration. Zhuohao Wen, et al. Bioact Mater. 2025 Aug;50(NA). PMC12002949, S1
Pathway figure: In this study, a bioactive and biomimetic periosteum (i
